A KEGG ortholog group

The ortholog described above: nucleotidyl transferase AbiEii/AbiGii toxin family protein
KEGG ortholog K09144
Symbol: abiEii

Genes in model organisms:
  Mycobacterium tuberculosis H37Rv: Rv2826c
